Relations of Homo sapiens PNPLA8 in PhosphoSitePlus, through Pathway Commons

PNPLA8 has its phosphorylation controlled by MKNK1 [PMID 23258543, 25492867].